RHEA:10240: enoyl-[acyl-carrier-protein] reductase (NADH)

Enzyme classification: EC 1.3.1.9, enoyl-[acyl-carrier-protein] reductase (NADH)
Equation: a 2,3-saturated acyl-[ACP] + NAD(+) = a (2E)-enoyl-[ACP] + NADH + H(+)
Left side:
- a 2,3-saturated acyl-[ACP]: GENERIC:9926; reactive part O-(S-(2,3-saturated)-acylpantetheine-4'-phosphoryl)-L-serine residue (CHEBI:78785)
- NAD(+) [NAD(1−)]: CHEBI:57540; formula C21H26N7O14P2, charge -1; SMILES NC(=O)c1ccc[n+]([C@@H]2O[C@H](COP(=O)([O-])OP(=O)([O-])OC[C@H]3O[C@@H](n4cnc5c(N)ncnc54)[C@H](O)[C@@H]3O)[C@@H](O)[C@H]2O)c1
Right side:
- a (2E)-enoyl-[ACP]: GENERIC:9925; reactive part O-(S-(2E)-enoylpantetheine-4'-phosphoryl)-L-serine residue (CHEBI:78784)
- NADH [NADH(2−)]: CHEBI:57945; formula C21H27N7O14P2, charge -2; SMILES NC(=O)C1=CN([C@@H]2O[C@H](COP(=O)([O-])OP(=O)([O-])OC[C@H]3O[C@@H](n4cnc5c(N)ncnc54)[C@H](O)[C@@H]3O)[C@@H](O)[C@H]2O)C=CC1
- H(+) [hydron]: CHEBI:15378; formula H, charge 1; SMILES [H+]
Reaction SMILES (left to right): *CCC(=O)SCCNC(=O)CCNC(=O)[C@H](O)C(C)(C)COP(=O)([O-])OC[C@H](N*)C(*)=O.NC(=O)C1=CC=C[N+]([C@@H]2O[C@H](COP(=O)([O-])OP(=O)([O-])OC[C@H]3O[C@@H](N4C=NC5=C4N=CN=C5N)[C@H](O)[C@@H]3O)[C@@H](O)[C@H]2O)=C1>>*/C=C/C(=O)SCCNC(=O)CCNC(=O)[C@H](O)C(C)(C)COP(=O)([O-])OC[C@H](N*)C(*)=O.NC(=O)C1=CN([C@@H]2O[C@H](COP(=O)([O-])OP(=O)([O-])OC[C@H]3O[C@@H](N4C=NC5=C4N=CN=C5N)[C@H](O)[C@@H]3O)[C@@H](O)[C@H]2O)C=CC1.[H+]
Status: approved, chemically balanced.
Gene Ontology function: GO:0004318 enoyl-[acyl-carrier-protein] reductase (NADH) activity
Cross-references: EcoCyc ENOYL-ACP-REDUCT-NADH-RXN; MetaCyc ENOYL-ACP-REDUCT-NADH-RXN; KEGG R01403

Enzymes curated in Swiss-Prot (150 proteins, 140 organisms):
- Bacillus subtilis (strain 168): fabI, Enoyl-[acyl-carrier-protein] reductase [NADH] FabI (P54616; physiological direction right-to-left; experimental; PMID:11007778)
- Burkholderia mallei (strain ATCC 23344): fabV, Enoyl-[acyl-carrier-protein] reductase [NADH] (Q62L02; experimental; PMID:20055482)
- Escherichia coli (strain K12): fabI, Enoyl-[acyl-carrier-protein] reductase [NADH] FabI (P0AEK4; physiological direction right-to-left; experimental; PMID:10629181, PMID:11007778, PMID:7592873, PMID:8119879, PMID:8910376)
- Mycobacterium tuberculosis (strain ATCC 25618 / H37Rv): inhA, Enoyl-[acyl-carrier-protein] reductase [NADH] (P9WGR1; physiological direction right-to-left; experimental; PMID:7599116)
- Pseudomonas aeruginosa (strain ATCC 15692 / DSM 22644 / CIP 104116 / JCM 14847 / LMG 12228 / 1C / PRS 101 / PAO1): fabV, Enoyl-[acyl-carrier-protein] reductase [NADH] (Q9HZP8; experimental; PMID:19933806); fabI, Enoyl-[acyl-carrier-protein] reductase [NADH] FabI (Q9ZFE4)
- Vibrio cholerae serotype O1 (strain ATCC 39315 / El Tor Inaba N16961): fabV2, Enoyl-[acyl-carrier-protein] reductase [NADH] 2 (Q9KLG0; by sequence model); fabV, Enoyl-[acyl-carrier-protein] reductase [NADH] 1 (Q9KRA3; experimental; PMID:18032386)
- Xanthomonas oryzae pv. oryzae (strain MAFF 311018): fabV, Enoyl-[acyl-carrier-protein] reductase [NADH] (Q2P9J6; experimental; PMID:22039545)
- Aeromonas salmonicida (strain A449): ASA_1682, Enoyl-[acyl-carrier-protein] reductase [NADH] FabV (A4SLJ1; by sequence model)
- Aliivibrio fischeri (strain ATCC 700601 / ES114) (Vibrio fischeri): fabV, Enoyl-[acyl-carrier-protein] reductase [NADH] (Q5E6G3; by sequence model)
- Aliivibrio fischeri (strain MJ11) (Vibrio fischeri): fabV, Enoyl-[acyl-carrier-protein] reductase [NADH] (B5FCI7; by sequence model)
- Aliivibrio salmonicida (strain LFI1238) (Vibrio salmonicida (strain LFI1238)): fabV, Enoyl-[acyl-carrier-protein] reductase [NADH] (B6EHQ2; by sequence model)
- Aquifex aeolicus (strain VF5): fabI, Enoyl-[acyl-carrier-protein] reductase [NADH] FabI (O67505)
- Arabidopsis thaliana (Mouse-ear cress): MOD1, Enoyl-[acyl-carrier-protein] reductase [NADH], chloroplastic (Q9SLA8)
- Aspergillus nidulans (strain FGSC A4 / ATCC 38163 / CBS 112.46 / NRRL 194 / M139) (Emericella nidulans): pkiC, Fatty acid synthase beta subunit pkiC (A0A1U8QK63; by similarity); stcK, Fatty acid synthase beta subunit stcK (Q00706; by similarity); atnM, Fatty acid synthase beta subunit aflB (Q5AV07; by similarity)
- Aspergillus oryzae (strain ATCC 42149 / RIB 40) (Yellow koji mold): oryfasB, Fatty acid synthase subunit beta (Q2TXG3; by similarity)
- Aspergillus parasiticus (strain ATCC 56775 / NRRL 5862 / SRRC 143 / SU-1): aflB, Fatty acid synthase beta subunit aflB (Q8TGA1; curator inference; PMID:16256699)
- Bacillus cereus (strain ATCC 14579 / DSM 31 / CCUG 7414 / JCM 2152 / NBRC 15305 / NCIMB 9373 / NCTC 2599 / NRRL B-3711): fabI, Enoyl-[acyl-carrier-protein] reductase [NADH] FabI (Q81GI3)
- Brassica napus (Rape): Enoyl-[acyl-carrier-protein] reductase [NADH], chloroplastic (P80030)
- Buchnera aphidicola subsp. Acyrthosiphon pisum (strain APS) (Acyrthosiphon pisum symbiotic bacterium): fabI, Enoyl-[acyl-carrier-protein] reductase [NADH] FabI (P57353)
- Buchnera aphidicola subsp. Baizongia pistaciae (strain Bp): fabI, Enoyl-[acyl-carrier-protein] reductase [NADH] FabI (Q89AM1)
- Buchnera aphidicola subsp. Schizaphis graminum (strain Sg): fabI, Enoyl-[acyl-carrier-protein] reductase [NADH] FabI (Q8K9Q6)
- Burkholderia ambifaria (strain ATCC BAA-244 / DSM 16087 / CCUG 44356 / LMG 19182 / AMMD) (Burkholderia cepacia (strain AMMD)): fabV, Enoyl-[acyl-carrier-protein] reductase [NADH] (Q0B677; by sequence model)
- Burkholderia ambifaria (strain MC40-6): fabV, Enoyl-[acyl-carrier-protein] reductase [NADH] (B1Z1S8; by sequence model)
- Burkholderia cenocepacia (strain ATCC BAA-245 / DSM 16553 / LMG 16656 / NCTC 13227 / J2315 / CF5610) (Burkholderia cepacia (strain J2315)): fabV, Enoyl-[acyl-carrier-protein] reductase [NADH] (B4EKD5; by sequence model)
- Burkholderia cenocepacia (strain HI2424): fabV, Enoyl-[acyl-carrier-protein] reductase [NADH] (A0B3G1; by sequence model)
- Burkholderia lata (strain ATCC 17760 / DSM 23089 / LMG 22485 / NCIMB 9086 / R18194 / 383): fabV, Enoyl-[acyl-carrier-protein] reductase [NADH] (Q39B48; by sequence model)
- Burkholderia mallei (strain NCTC 10229): fabV, Enoyl-[acyl-carrier-protein] reductase [NADH] (A2S3E6; by sequence model)
- Burkholderia mallei (strain NCTC 10247): fabV, Enoyl-[acyl-carrier-protein] reductase [NADH] (A3MJ23; by sequence model)
- Burkholderia mallei (strain SAVP1): fabV, Enoyl-[acyl-carrier-protein] reductase [NADH] (A1V3D9; by sequence model)
- Burkholderia multivorans (strain ATCC 17616 / 249): fabV, Enoyl-[acyl-carrier-protein] reductase [NADH] (A9ALQ1; by sequence model)
- Burkholderia orbicola (strain AU 1054): fabV, Enoyl-[acyl-carrier-protein] reductase [NADH] (Q1BJC5; by sequence model)
- Burkholderia orbicola (strain MC0-3): fabV, Enoyl-[acyl-carrier-protein] reductase [NADH] (B1K4I6; by sequence model)
- Burkholderia pseudomallei (strain 1106a): fabV, Enoyl-[acyl-carrier-protein] reductase [NADH] (A3NU97; by sequence model)
- Burkholderia pseudomallei (strain 1710b): fabV, Enoyl-[acyl-carrier-protein] reductase [NADH] (Q3JT99; by sequence model)
- Burkholderia pseudomallei (strain 668): fabV, Enoyl-[acyl-carrier-protein] reductase [NADH] (A3N8J6; by sequence model)
- Burkholderia pseudomallei (strain K96243): fabV, Enoyl-[acyl-carrier-protein] reductase [NADH] (Q63TE9; by sequence model)
- Burkholderia thailandensis (strain ATCC 700388 / DSM 13276 / CCUG 48851 / CIP 106301 / E264): fabV, Enoyl-[acyl-carrier-protein] reductase [NADH] (Q2SV62; by sequence model)
- Burkholderia vietnamiensis (strain G4 / LMG 22486) (Burkholderia cepacia (strain R1808)): fabV, Enoyl-[acyl-carrier-protein] reductase [NADH] (A4JK23; by sequence model)
- Candida albicans (Yeast): FAS1, Fatty acid synthase subunit beta (P34731)
- Chromohalobacter israelensis (strain ATCC BAA-138 / DSM 3043 / CIP 106854 / NCIMB 13768 / 1H11) (Chromohalobacter salexigens): fabV, Enoyl-[acyl-carrier-protein] reductase [NADH] (Q1QTN9; by sequence model)
- Cochliobolus carbonum (Maize leaf spot fungus) (Bipolaris zeicola): TOXC, Fatty acid synthase beta subunit TOXC (Q92215; by similarity)
- Colwellia psychrerythraea (strain 34H / ATCC BAA-681) (Vibrio psychroerythus): fabV, Enoyl-[acyl-carrier-protein] reductase [NADH] (Q488Q1; by sequence model)
- Coxiella burnetii (strain CbuG_Q212) (Coxiella burnetii (strain Q212)): fabV, Enoyl-[acyl-carrier-protein] reductase [NADH] (B6J235; by sequence model)
- Coxiella burnetii (strain CbuK_Q154) (Coxiella burnetii (strain Q154)): fabV, Enoyl-[acyl-carrier-protein] reductase [NADH] (B6J5G0; by sequence model)
- Coxiella burnetii (strain Dugway 5J108-111): fabV, Enoyl-[acyl-carrier-protein] reductase [NADH] (A9KD01; by sequence model)
- Coxiella burnetii (strain RSA 331 / Henzerling II): fabV, Enoyl-[acyl-carrier-protein] reductase [NADH] (A9NB02; by sequence model)
- Coxiella burnetii (strain RSA 493 / Nine Mile phase I): fabV, Enoyl-[acyl-carrier-protein] reductase [NADH] (Q83EP5; by sequence model)
- Cytophaga hutchinsonii (strain ATCC 33406 / DSM 1761 / CIP 103989 / NBRC 15051 / NCIMB 9469 / D465): fabV, Enoyl-[acyl-carrier-protein] reductase [NADH] (Q11W68; by sequence model)
- Dothistroma septosporum (strain NZE10 / CBS 128990) (Red band needle blight fungus) (Mycosphaerella pini): hexB, Fatty acid synthase beta subunit hexB (M2XHU6; by similarity)
- Edwardsiella ictaluri (strain 93-146): fabV, Enoyl-[acyl-carrier-protein] reductase [NADH] (C5BFN7; by sequence model)
- Enterococcus faecalis (strain ATCC 700802 / V583): fabI, Enoyl-[acyl-carrier-protein] reductase [NADH] FabI (Q820V5)
- Erwinia tasmaniensis (strain DSM 17950 / CFBP 7177 / CIP 109463 / NCPPB 4357 / Et1/99): fabV, Enoyl-[acyl-carrier-protein] reductase [NADH] (B2VET7; by sequence model)
- Escherichia coli O157:H7: fabI, Enoyl-[acyl-carrier-protein] reductase [NADH] FabI (P0AEK5)
- Flavobacterium johnsoniae (strain ATCC 17061 / DSM 2064 / JCM 8514 / BCRC 14874 / CCUG 350202 / NBRC 14942 / NCIMB 11054 / UW101) (Cytophaga johnsonae): fabV, Enoyl-[acyl-carrier-protein] reductase [NADH] (A5FE91; by sequence model)
- Flavobacterium psychrophilum (strain ATCC 49511 / DSM 21280 / CIP 103535 / JIP02/86): fabV, Enoyl-[acyl-carrier-protein] reductase [NADH] (A6H0N4; by sequence model)
- Gibberella zeae (strain ATCC MYA-4620 / CBS 123657 / FGSC 9075 / NRRL 31084 / PH-1) (Wheat head blight fungus) (Fusarium graminearum): FG00037, Fatty acid synthase subunit beta (I1S489; by similarity)
- Haemophilus influenzae (strain ATCC 51907 / DSM 11121 / KW20 / Rd): fabI, Enoyl-[acyl-carrier-protein] reductase [NADH] FabI (P44432)
- Helicobacter pylori (strain ATCC 700392 / 26695) (Campylobacter pylori): fabI, Enoyl-[acyl-carrier-protein] reductase [NADH] FabI (O24990)
- Helicobacter pylori (strain J99 / ATCC 700824) (Campylobacter pylori J99): fabI, Enoyl-[acyl-carrier-protein] reductase [NADH] FabI (Q9ZMN7)
- Idiomarina loihiensis (strain ATCC BAA-735 / DSM 15497 / L2-TR): fabV, Enoyl-[acyl-carrier-protein] reductase [NADH] (Q5QYR6; by sequence model)
- Marinomonas sp. (strain MWYL1): fabV, Enoyl-[acyl-carrier-protein] reductase [NADH] (A6VZ98; by sequence model)
- Methylobacillus flagellatus (strain ATCC 51484 / DSM 6875 / VKM B-1610 / KT): fabV, Enoyl-[acyl-carrier-protein] reductase [NADH] (Q1H0P3; by sequence model)
- Monascus ruber (Mold): pigK, Fatty acid synthase beta subunit pigK (A0A1C8AX29; by similarity)
- Mycobacterium avium: inhA, Enoyl-[acyl-carrier-protein] reductase [NADH] (O07400; physiological direction right-to-left; by similarity)
- Mycobacterium bovis (strain ATCC BAA-935 / AF2122/97): inhA, Enoyl-[acyl-carrier-protein] reductase [NADH] (P0A5Y7; physiological direction right-to-left; by similarity)
- Mycobacterium tuberculosis (strain CDC 1551 / Oshkosh): inhA, Enoyl-[acyl-carrier-protein] reductase [NADH] (P9WGR0; physiological direction right-to-left; by similarity)
- Mycolicibacterium smegmatis (strain ATCC 700084 / mc(2)155) (Mycobacterium smegmatis): inhA, Enoyl-[acyl-carrier-protein] reductase [NADH] (P42829; physiological direction right-to-left; curator inference; PMID:10869086)
- Neisseria meningitidis serogroup B (strain ATCC BAA-335 / MC58): fabI, Enoyl-[acyl-carrier-protein] reductase [NADH] FabI (Q9K151)
- Nostoc sp. (strain PCC 7120 / SAG 25.82 / UTEX 2576): fabI, Enoyl-[acyl-carrier-protein] reductase [NADH] FabI (Q05069)
- Opitutus terrae (strain DSM 11246 / JCM 15787 / PB90-1): fabV, Enoyl-[acyl-carrier-protein] reductase [NADH] (B1ZZ93; by sequence model)
- Oryza sativa subsp. japonica (Rice): Os09g0277800, Enoyl-[acyl-carrier-protein] reductase [NADH] 2, chloroplastic (Q6H5J0); Os08g0327400, Enoyl-[acyl-carrier-protein] reductase [NADH] 1, chloroplastic (Q6Z0I4)
- Paraburkholderia phytofirmans (strain DSM 17436 / LMG 22146 / PsJN) (Burkholderia phytofirmans): fabV, Enoyl-[acyl-carrier-protein] reductase [NADH] (B2T4A8; by sequence model)
- Paraburkholderia xenovorans (strain LB400): fabV, Enoyl-[acyl-carrier-protein] reductase [NADH] (Q13YR8; by sequence model)
- Photobacterium profundum (strain SS9): fabV2, Enoyl-[acyl-carrier-protein] reductase [NADH] 2 (Q6LP67; by sequence model); fabV1, Enoyl-[acyl-carrier-protein] reductase [NADH] 1 (Q6LPG9; by sequence model)
- Pseudoalteromonas atlantica (strain T6c / ATCC BAA-1087): fabV, Enoyl-[acyl-carrier-protein] reductase [NADH] (Q15YQ7; by sequence model)
- Pseudoalteromonas translucida (strain TAC 125): fabV, Enoyl-[acyl-carrier-protein] reductase [NADH] (Q3IHQ9; by sequence model)
- Pseudomonas aeruginosa (strain LESB58): fabV, Enoyl-[acyl-carrier-protein] reductase [NADH] (B7V2Z1; by sequence model)
- Pseudomonas aeruginosa (strain UCBPP-PA14): fabV, Enoyl-[acyl-carrier-protein] reductase [NADH] (Q02PB3; by sequence model)
- Pseudomonas fluorescens (strain ATCC BAA-477 / NRRL B-23932 / Pf-5): fabV, Enoyl-[acyl-carrier-protein] reductase [NADH] (Q4KBE3; by sequence model)
- Pseudomonas fluorescens (strain SBW25): fabV, Enoyl-[acyl-carrier-protein] reductase [NADH] (C3K5J5; by sequence model)
- Pseudomonas paraeruginosa (strain DSM 24068 / PA7) (Pseudomonas aeruginosa (strain PA7)): fabV, Enoyl-[acyl-carrier-protein] reductase [NADH] (A6V3E8; by sequence model)
- Pseudomonas putida (strain ATCC 47054 / DSM 6125 / CFBP 8728 / NCIMB 11950 / KT2440): fabV, Enoyl-[acyl-carrier-protein] reductase [NADH] (Q88E33; by sequence model)
- Pseudomonas putida (strain ATCC 700007 / DSM 6899 / JCM 31910 / BCRC 17059 / LMG 24140 / F1): fabV, Enoyl-[acyl-carrier-protein] reductase [NADH] (A5W907; by sequence model)
- Pseudomonas putida (strain GB-1): fabV, Enoyl-[acyl-carrier-protein] reductase [NADH] (B0KGW2; by sequence model)
- Pseudomonas putida (strain W619): fabV, Enoyl-[acyl-carrier-protein] reductase [NADH] (B1J2V6; by sequence model)
- Psychromonas ingrahamii (strain DSM 17664 / CCUG 51855 / 37): fabV, Enoyl-[acyl-carrier-protein] reductase [NADH] (A1SSJ9; by sequence model)
- Rhizobium meliloti (Ensifer meliloti) (Sinorhizobium meliloti): fabI, Enoyl-[acyl-carrier-protein] reductase [NADH] FabI (Q9X450)
- Rhizobium meliloti (strain 1021) (Ensifer meliloti) (Sinorhizobium meliloti): fabI1, Enoyl-[acyl-carrier-protein] reductase [NADH] 1 (P58380); fabI2, Enoyl-[acyl-carrier-protein] reductase [NADH] 2 (P58381)
- Rickettsia bellii (strain RML369-C): fabI, Enoyl-[acyl-carrier-protein] reductase [NADH] FabI (Q1RH28)
- Rickettsia conorii (strain ATCC VR-613 / Malish 7): fabI, Enoyl-[acyl-carrier-protein] reductase [NADH] FabI (Q92IC6)
- Rickettsia felis (strain ATCC VR-1525 / URRWXCal2) (Rickettsia azadi): fabI, Enoyl-[acyl-carrier-protein] reductase [NADH] FabI (Q4ULZ7)
- Rickettsia prowazekii (strain Madrid E): fabI, Enoyl-[acyl-carrier-protein] reductase [NADH] FabI (Q9ZDG4)
- Rickettsia typhi (strain ATCC VR-144 / Wilmington): fabI, Enoyl-[acyl-carrier-protein] reductase [NADH] FabI (Q68X10)
- Saccharomyces cerevisiae (strain ATCC 204508 / S288c) (Baker's yeast): FAS1, Fatty acid synthase subunit beta (P07149)
- Saccharophagus degradans (strain 2-40 / ATCC 43961 / DSM 17024): fabV, Enoyl-[acyl-carrier-protein] reductase [NADH] (Q21HE4; by sequence model)
- Salmonella typhimurium (strain LT2 / SGSC1412 / ATCC 700720): fabI, Enoyl-[acyl-carrier-protein] reductase [NADH] FabI (P16657)
- Schizosaccharomyces pombe (strain 972 / ATCC 24843) (Fission yeast): fas1, Fatty acid synthase subunit beta (Q9UUG0)
- Serratia proteamaculans (strain 568): fabV, Enoyl-[acyl-carrier-protein] reductase [NADH] (A8GD62; by sequence model)
- Shewanella amazonensis (strain ATCC BAA-1098 / SB2B): fabV, Enoyl-[acyl-carrier-protein] reductase [NADH] (A1S4Y1; by sequence model)
- Shewanella baltica (strain OS155 / ATCC BAA-1091): fabV, Enoyl-[acyl-carrier-protein] reductase [NADH] (A3D311; by sequence model)
- Shewanella baltica (strain OS185): fabV, Enoyl-[acyl-carrier-protein] reductase [NADH] (A6WLQ7; by sequence model)
- Shewanella baltica (strain OS195): fabV, Enoyl-[acyl-carrier-protein] reductase [NADH] (A9KWI3; by sequence model)
- Shewanella baltica (strain OS223): fabV, Enoyl-[acyl-carrier-protein] reductase [NADH] (B8E5E3; by sequence model)
- Shewanella denitrificans (strain OS217 / ATCC BAA-1090 / DSM 15013): fabV, Enoyl-[acyl-carrier-protein] reductase [NADH] (Q12LA9; by sequence model)
- Shewanella frigidimarina (strain NCIMB 400): fabV, Enoyl-[acyl-carrier-protein] reductase [NADH] (Q07ZY9; by sequence model)
- Shewanella loihica (strain ATCC BAA-1088 / PV-4): fabV, Enoyl-[acyl-carrier-protein] reductase [NADH] (A3QFX1; by sequence model)
- Shewanella oneidensis (strain ATCC 700550 / JCM 31522 / CIP 106686 / LMG 19005 / NCIMB 14063 / MR-1): fabV, Enoyl-[acyl-carrier-protein] reductase [NADH] (Q8EG14; by sequence model)
- Shewanella pealeana (strain ATCC 700345 / ANG-SQ1): fabV, Enoyl-[acyl-carrier-protein] reductase [NADH] (A8H609; by sequence model)
- Shewanella piezotolerans (strain WP3 / JCM 13877): fabV, Enoyl-[acyl-carrier-protein] reductase [NADH] (B8CRF2; by sequence model)
- Shewanella putrefaciens (strain CN-32 / ATCC BAA-453): fabV, Enoyl-[acyl-carrier-protein] reductase [NADH] (A4Y5I7; by sequence model)
- Shewanella sp. (strain W3-18-1): fabV, Enoyl-[acyl-carrier-protein] reductase [NADH] (A1RL84; by sequence model)
- Shewanella woodyi (strain ATCC 51908 / MS32): fabV, Enoyl-[acyl-carrier-protein] reductase [NADH] (B1KLT1; by sequence model)
- Shigella flexneri: fabI, Enoyl-[acyl-carrier-protein] reductase [NADH] FabI (P0AEK6)
- Streptomyces avermitilis (strain ATCC 31267 / DSM 46492 / JCM 5070 / NBRC 14893 / NCIMB 12804 / NRRL 8165 / MA-4680): fabV, Enoyl-[acyl-carrier-protein] reductase [NADH] (Q93HE4; by sequence model)
- Synechocystis sp. (strain ATCC 27184 / PCC 6803 / Kazusa): fabI, Enoyl-[acyl-carrier-protein] reductase [NADH] FabI (P73016)
- Teredinibacter turnerae (strain ATCC 39867 / T7901): fabV, Enoyl-[acyl-carrier-protein] reductase [NADH] (C5BQC9; by sequence model)
- Tolumonas auensis (strain DSM 9187 / NBRC 110442 / TA 4): fabV, Enoyl-[acyl-carrier-protein] reductase [NADH] (C4LB77; by sequence model)
- Variovorax paradoxus (strain S110): fabV, Enoyl-[acyl-carrier-protein] reductase [NADH] (C5CWP4; by sequence model)
- Vibrio cholerae serotype O1 (strain ATCC 39541 / Classical Ogawa 395 / O395): fabV, Enoyl-[acyl-carrier-protein] reductase [NADH] (A5EZM5; by sequence model)
- Vibrio parahaemolyticus serotype O3:K6 (strain RIMD 2210633): fabV2, Enoyl-[acyl-carrier-protein] reductase [NADH] 2 (Q87HT6; by sequence model); fabV1, Enoyl-[acyl-carrier-protein] reductase [NADH] 1 (Q87QB9; by sequence model)
- Vibrio vulnificus (strain CMCP6): fabV2, Enoyl-[acyl-carrier-protein] reductase [NADH] 2 (Q8D795; by sequence model); fabV1, Enoyl-[acyl-carrier-protein] reductase [NADH] 1 (Q8D8Y6; by sequence model)
- Vibrio vulnificus (strain YJ016): fabV2, Enoyl-[acyl-carrier-protein] reductase [NADH] 2 (Q7ME99; by sequence model); fabV1, Enoyl-[acyl-carrier-protein] reductase [NADH] 1 (Q7MLJ0; by sequence model)
- Xanthomonas campestris pv. campestris (strain 8004): fabV, Enoyl-[acyl-carrier-protein] reductase [NADH] (Q4V0G3; by sequence model)
- Xanthomonas campestris pv. campestris (strain ATCC 33913 / DSM 3586 / NCPPB 528 / LMG 568 / P 25): fabV, Enoyl-[acyl-carrier-protein] reductase [NADH] (Q8PE66; by sequence model)
- Xanthomonas citri pv. citri (strain 306): fabV, Enoyl-[acyl-carrier-protein] reductase [NADH] (Q8PR25; by sequence model)
- Xanthomonas euvesicatoria pv. vesicatoria (strain 85-10) (Xanthomonas campestris pv. vesicatoria): fabV, Enoyl-[acyl-carrier-protein] reductase [NADH] (Q3BZG2; by sequence model)
- Xanthomonas oryzae pv. oryzae (strain PXO99A): fabV, Enoyl-[acyl-carrier-protein] reductase [NADH] (B2SUY7; by sequence model)
- Xylella fastidiosa (strain 9a5c): fabV, Enoyl-[acyl-carrier-protein] reductase [NADH] (Q9PCE6; by sequence model)
- Xylella fastidiosa (strain Temecula1 / ATCC 700964): fabV, Enoyl-[acyl-carrier-protein] reductase [NADH] (Q87CN3; by sequence model)
- Yarrowia lipolytica (strain CLIB 122 / E 150) (Yeast) (Candida lipolytica): FAS1, Fatty acid synthase subunit beta (P34229)
- Yersinia enterocolitica serotype O:8 / biotype 1B (strain NCTC 13174 / 8081): fabV, Enoyl-[acyl-carrier-protein] reductase [NADH] (A1JT88; by sequence model)
- Yersinia pestis: fabV, Enoyl-[acyl-carrier-protein] reductase [NADH] (Q8Z9U1; by sequence model)
- Yersinia pestis (strain Pestoides F): fabV, Enoyl-[acyl-carrier-protein] reductase [NADH] (A4TSK9; by sequence model)
- Yersinia pestis bv. Antiqua (strain Angola): fabV, Enoyl-[acyl-carrier-protein] reductase [NADH] (A9R5S2; by sequence model)
- Yersinia pestis bv. Antiqua (strain Antiqua): fabV, Enoyl-[acyl-carrier-protein] reductase [NADH] (Q1C0B2; by sequence model)
- Yersinia pestis bv. Antiqua (strain Nepal516): fabV, Enoyl-[acyl-carrier-protein] reductase [NADH] (Q1CCJ2; by sequence model)
- Yersinia pseudotuberculosis serotype I (strain IP32953): fabV, Enoyl-[acyl-carrier-protein] reductase [NADH] (Q663S5; by sequence model)
- Yersinia pseudotuberculosis serotype IB (strain PB1/+): fabV, Enoyl-[acyl-carrier-protein] reductase [NADH] (B2K867; by sequence model)
- Yersinia pseudotuberculosis serotype O:1b (strain IP 31758): fabV, Enoyl-[acyl-carrier-protein] reductase [NADH] (A7FPC3; by sequence model)
- Yersinia pseudotuberculosis serotype O:3 (strain YPIII): fabV, Enoyl-[acyl-carrier-protein] reductase [NADH] (B1JRQ0; by sequence model)

Literature: PMID:6756317, PMID:22042840, PMID:4384650
